Ch25h, cholesterol 25-hydroxylase (Mus musculus)

Lipid-related gene in the LIPID MAPS Proteome Database (LMP006329). Gene ID 12642. UniProt Q9Z0F5.

Synonyms: AI462618; m25OH
Alternate names: cholesterol 25-hydroxylase; cholesterol 25-monooxygenase
Map Location: 19 C1 19
EC Number: 1.14.99.38
Catalytic Activity: Cholesterol + AH(2) + O(2) = 25- hydroxycholesterol + A + H(2)O. {ECO:0000269 PubMed:9852097}.
Cofactor: Name=Fe cation; Xref=ChEBI:CHEBI:24875; Evidence={ECO:0000269 PubMed:9852097};
Disruption Phenotype: Mice do not display any apparent alteration in bile acid synthesis and cholesterol metabolism. {ECO:0000269 PubMed:12543708}.
Function: Catalyzes the formation of 25-hydroxycholesterol from cholesterol, leading to repress cholesterol biosynthetic enzymes. May play an important role in regulating lipid metabolism by synthesizing a corepressor that blocks sterol regulatory element binding protein (SREBP) processing. In testis, production of 25- hydroxycholesterol by macrophages may play a role in Leydig cell differentiation. {ECO:0000269 PubMed:9852097}.
Ptm: N-glycosylated. {ECO:0000269 PubMed:9852097}.
Similarity: Belongs to the sterol desaturase family. {ECO:0000305}.
Subcellular Location: Endoplasmic reticulum membrane {ECO:0000269 PubMed:9852097}; Multi-pass membrane protein {ECO:0000269 PubMed:9852097}.
Tissue Specificity: Widely expressed at low level and at higher level in the lung. Weakly expressed in the heart, lung and kidney. {ECO:0000269 PubMed:9852097}.
KEGG pathways: Primary bile acid biosynthesis
Reactome pathways: Synthesis of bile acids and bile salts
GO function: cholesterol 25-hydroxylase activity (IEA); iron ion binding (IEA); steroid hydroxylase activity (IDA)
GO process: cholesterol metabolic process (IDA); fatty acid biosynthetic process (IEA); sterol biosynthetic process (IEA)
GO component: endoplasmic reticulum (IEA); integral component of membrane (IEA)
Domains: Fatty_acid_hydroxylase